Caption: Major sphingolipid biosynthetic pathways in yeast and mammalian cells.
Paper: Sli2 (Ypk1), a Homologue of Mammalian Protein Kinase SGK, Is a Downstream Kinase in the Sphingolipid-Mediated  Signaling Pathway of Yeast. Yidi Sun, et al. Mol Cell Biol. 2000 Jun;20(12):4411-4419. PMC85808, F1
Pathway figure: Major sphingolipid biosynthetic pathways in yeast and mammalian cells
